Koduru2022 - Lactococcus lactis subsp. cremoris MG1363 (BioModels MODEL2210190011): Histidine metabolism
Organism: Lactococcus lactis
10 reactions and 11 genes.

- ATP + 5 Phospho alpha D ribose 1 diphosphate -> Diphosphate + 1 5 Phosphoribosyl ATP in the cytosol. ATP phosphoribosyltransferase (EC 2.4.2.17), encoded by COBRAProtein104.
- H2O + 1 5 Phosphoribosyl ATP -> H + Diphosphate + 1 5 Phosphoribosyl AMP in the cytosol. phosphoribosyl ATP pyrophosphatase (EC 3.6.1.31), encoded by COBRAProtein462.
- H2O + H + 1 5 Phosphoribosyl AMP -> 1 5 Phosphoribosyl 5 5 phosphoribosylamino methylideneaminoimidazole 4 carboxamide in the cytosol. phosphoribosyl AMP cyclohydrolase (EC 3.5.4.19), encoded by COBRAProtein462.
- 1 5 Phosphoribosyl 5 5 phosphoribosylamino methylideneaminoimidazole 4 carboxamide <-> 5 5 phospho 1 deoxyribulos 1 ylamino methylideneamino 1 5 phosphoribosyl imidazole 4 carboxamide in the cytosol. 1 5 phosphoribosyl 5 5 phosphoribosylamino methylideneamino imidazole 4 carboxamide isomerase (EC 5.3.1.16), encoded by COBRAProtein467.
- L_Glutamine + 5 5 phospho 1 deoxyribulos 1 ylamino methylideneamino 1 5 phosphoribosyl imidazole 4 carboxamide -> 5 Amino 1 5 Phospho D ribosyl imidazole 4 carboxamide + D erythro 1 Imidazol 4 yl glycerol 3 phosphate + L_Glutamate + 2 H in the cytosol. Imidazole glycerol 3 phosphate synthase (EC 4.1.3.-, 2.4.2.-), encoded by COBRAProtein320 and COBRAProtein321.
- D erythro 1 Imidazol 4 yl glycerol 3 phosphate + H -> H2O + 3 Imidazol 4 yl 2 oxopropyl phosphate in the cytosol. imidazoleglycerol phosphate dehydratase (EC 4.2.1.19), encoded by COBRAProtein322.
- L_Glutamate + 3 Imidazol 4 yl 2 oxopropyl phosphate -> 2_Oxoglutarate + H + L Histidinol phosphate in the cytosol. histidinol phosphate transaminase (EC 2.6.1.9), encoded by COBRAProtein63.
- H2O + L Histidinol phosphate -> L_Histidinol + Phosphate in the cytosol. histidinol phosphatase (EC 3.1.3.15), encoded by COBRAProtein307 or COBRAProtein308.
- H2O + L_Histidinol + 2 NAD+ -> 3 H + L_Histidine + 2 Nicotinamide adenine dinucleotide reduced in the cytosol. histidinol dehydrogenase (EC 1.1.1.23), encoded by COBRAProtein306.
- N-Formimidoyl-L-glutamate + H2O -> Formamide + L_Glutamate in the cytosol. N Formimino L glutamate formiminohydrolase (EC 3.5.3.8), encoded by COBRAProtein59.